Organism: Methanospirillum hungatei JF-1 (strain ATCC 27890 / DSM 864 / NBRC 100397 / JF-1)

Member: Digeranylgeranylglyceryl phosphate synthase, gene Mhun_0625, UniProt Q2FN44, EC 2.5.1.42
  sn-3-O-(geranylgeranyl)glycerol 1-phosphate + (2E,6E,10E)-geranylgeranyl diphosphate = 2,3-bis-O-(geranylgeranyl)-sn-glycerol 1-phosphate + diphosphate [RHEA:18109]
  Cofactors: Mg(2+)
  Location: Cell membrane; Multi-pass membrane protein
  Function: Prenyltransferase that catalyzes the transfer of the geranylgeranyl moiety of geranylgeranyl diphosphate (GGPP) to the C2 hydroxyl of (S)-3-O-geranylgeranylglyceryl phosphate (GGGP). This reaction is the second ether-bond-formation step in the biosynthesis of archaeal membrane lipids.
  Evidence for the pathway: by sequence model
Member: Geranylgeranylglyceryl phosphate synthase, gene Mhun_1010, UniProt Q2FQM4, EC 2.5.1.41
  sn-glycerol 1-phosphate + (2E,6E,10E)-geranylgeranyl diphosphate = sn-3-O-(geranylgeranyl)glycerol 1-phosphate + diphosphate [RHEA:23404]
  Cofactors: Mg(2+)
  Location: Cytoplasm
  Evidence for the pathway: by sequence model
Member: Digeranylgeranylglycerophospholipid reductase, gene Mhun_1123, UniProt Q2FUA4, EC 1.3.7.11
  a 2,3-bis-O-(geranylgeranyl)-sn-glycerol 1-phospholipid + 8 reduced 2[4Fe-4S]-[ferredoxin] + 16 H(+) => a 2,3-bis-O-phytanyl-sn-glycerol 1-phospholipid + 8 oxidized 2[4Fe-4S]-[ferredoxin] [RHEA:54324]
  2,3-bis-O-(geranylgeranyl)-sn-glycerol 1-phosphate + 8 reduced 2[4Fe-4S]-[ferredoxin] + 16 H(+) => 2,3-bis-O-(phytanyl)-sn-glycerol 1-phosphate + 8 oxidized 2[4Fe-4S]-[ferredoxin] [RHEA:36159]
  a 2,3-bis-O-(geranylgeranyl)-sn-glycerol 1-phospholipid + 8 AH2 => a 2,3-bis-O-phytanyl-sn-glycerol 1-phospholipid + 8 A [RHEA:64376]
  CDP-2,3-bis-O-(geranylgeranyl)-sn-glycerol + 8 AH2 => CDP-2,3-bis-O-(phytanyl)-sn-glycerol + 8 A [RHEA:84207]
  archaetidylserine + 8 AH2 => 2,3-bis-O-phytanyl-sn-glycero-3-phospho-L-serine + 8 A [RHEA:84215]
  Cofactors: FAD
  Evidence for the pathway: by sequence model
Member: CDP-archaeol synthase, gene carS (Mhun_1107), UniProt Q2FLB3, EC 2.7.7.67
  2,3-bis-O-(geranylgeranyl)-sn-glycerol 1-phosphate + CTP + H(+) = CDP-2,3-bis-O-(geranylgeranyl)-sn-glycerol + diphosphate [RHEA:25690]
  Cofactors: Mg(2+)
  Location: Cell membrane; Multi-pass membrane protein
  Function: Catalyzes the formation of CDP-2,3-bis-(O-geranylgeranyl)-sn-glycerol (CDP-archaeol) from 2,3-bis-(O-geranylgeranyl)-sn-glycerol 1-phosphate (DGGGP) and CTP. This reaction is the third ether-bond-formation step in the biosynthesis of archaeal membrane lipids.
  Evidence for the pathway: by sequence model
Member: Glycerol-1-phosphate dehydrogenase [NAD(P)+], gene egsA (Mhun_1136), UniProt Q2FPC7, EC 1.1.1.261
  sn-glycerol 1-phosphate + NAD(+) = dihydroxyacetone phosphate + NADH + H(+) [RHEA:21412]
  sn-glycerol 1-phosphate + NADP(+) = dihydroxyacetone phosphate + NADPH + H(+) [RHEA:21416]
  Cofactors: Zn(2+)
  Location: Cytoplasm
  Evidence for the pathway: by sequence model

Pathway: glycerophospholipid metabolism (membrane lipid metabolism) in Methanospirillum hungatei JF-1 (strain ATCC 27890 / DSM 864 / NBRC 100397 / JF-1).
